Rab-3A-interacting protein
KEGG ortholog K16779
Symbol: RAB3IP, RABIN8

Functional classification:
KEGG Orthology (KO) > Brite Hierarchies > Protein families: genetic information processing > Membrane trafficking
KEGG Orthology (KO) > Brite Hierarchies > Protein families: genetic information processing > Chromosome and associated proteins
Membrane trafficking > Exocytosis > Small GTPases and associated proteins > Rab associated proteins
Chromosome and associated proteins > Eukaryotic type > Centrosome formation proteins > Other centriole associated proteins

Genes in model organisms:
Homo sapiens (human): RAB3IP, RAB3IL1
Mus musculus (house mouse): Rab3ip, Rab3il1
Caenorhabditis elegans (nematode): F54C9.11
Rattus norvegicus (rat): Rab3il1, Rab3ip
Danio rerio (zebrafish): rab3il1, rab3ip

Cross-references:
GO: 0017112

References:
Nachury MV et al. A core complex of BBS proteins cooperates with the GTPase Rab8 to promote ciliary membrane biogenesis. Cell 129:1201-13 (2007) PMID:17574030
Hattula K et al. A Rab8-specific GDP/GTP exchange factor is involved in actin remodeling and polarized membrane transport. Mol Biol Cell 13:3268-80 (2002) PMID:12221131
